CA13 (Homo sapiens): relations recorded in HumanCyc
Pathway Commons derived these pairs by rule from the database's reactions. Any PMIDs belong to those reactions, and may not test the pair.

CA13 catalyses a step that follows the step catalysed by ALDH6A1 [PMID 10947204]; SLC4A10 [PMID 120192, 234739, 1554744, 2169869, 3080418, 4994926 and 21 more]; SLC4A5 [PMID 11788353]; SLC4A8 [PMID 120192, 234739, 1554744, 2169869, 3080418, 4994926 and 22 more].
CA13 catalyses a step that precedes the step catalysed by BST1; CD38 [PMID 8253715]; DNM1; DNM1L; DNM2; DNM3; ENPP1; ENPP3; ENTPD1 [PMID 8529670, 8955160]; ENTPD3; ENTPD8; GAPDH; GCH1 [PMID 120192, 234739, 1554744, 2169869, 2500984, 3080418 and 16 more]; GGCX [PMID 9845520, 12475254]; LCMT2; LSG1; MTG1; NOCT [PMID 31147539]; NTPCR [PMID 17291528]; PAICS [PMID 120192, 234739, 1554744, 2169869, 2183217, 2253271 and 17 more].
CA13 controls consumption of hydrogencarbonate [PMID 120192, 234739, 1554744, 2169869, 3080418, 4994926 and 18 more].
CA13 controls production of carbon dioxide [PMID 120192, 234739, 1554744, 2169869, 3080418, 4994926 and 18 more]; water [PMID 120192, 234739, 1554744, 2169869, 3080418, 4994926 and 18 more].